The Colletotrichum orbiculare ssd1 Mutant Enhances Nicotiana benthamiana Basal Resistance by Activating a Mitogen-Activated Protein Kinase Pathway
The Colletotrichum orbiculare ssd1 Mutant Enhances Nicotiana benthamiana Basal Resistance by Activating a Mitogen-Activated Protein Kinase Pathway. Shigeyuki Tanaka, et al. Plant Cell. 2009 Aug;21(8):2517-2526. PMC2751964, F10

Schematic Model for Basal Resistance in Compatible Interactions Based on the Zigzag Model.This model summarizes the quantitative output of the plant immune system, based on the summation of PTI and ETS in compatible interactions, as proposed in the zigzag model of . In the case of a wild-type plant attacked by the wild-type fungus, PTI mediated through SIPK/WIPK (S/W) is suppressed by ETS, resulting in lesion formation. However, PTI by the ssd1 mutant is induced to higher levels than by the wild-type fungus, and ETS is not sufficient to suppress PTI below the threshold required for effective resistance, resulting in attenuated pathogenicity. In the case of SIPK WIPK–silenced plants, the level of PTI induced by the wild-type fungus and ssd1 mutant is reduced compared with that of wild-type plants. ETS by the ssd1 mutant suppresses PTI below the threshold for effective resistance, resulting in lesion formation. Thus, the SIPK/WIPK activity induced by the wild-type fungus and ssd1 mutant correlates with PTI, and the threshold for effective resistance depends on the sum of PTI minus ETS. HR, hypersensitive response.
